Relations of Homo sapiens D-ribofuranose in HumanCyc, through Pathway Commons
These relations were computed from reaction records, so a cited paper may support only one of the underlying steps.

D-ribofuranose is produced from aldehydo-D-ribose.
D-ribofuranose is used to produce D-ribofuranose 5-phosphate(2-) [PMID 17585908, 18560757].